One subsystem of iJN678, a genome-scale metabolic model of Synechocystis sp. PCC 6803: 10 reactions and 8 genes.

- Alpha-D-Galactose 1-phosphate + UDPglucose ⇌ D-Glucose 1-phosphate + UDPgalactose in the cytosol. UDPglucose--hexose-1-phosphate uridylyltransferase (EC 2.7.7.12), no gene assigned. Rhea 13989, 13991; KEGG R00955; MetaNetX MNXR143436.
- ATP + D-Glutamate + UDP-N-acetylmuramoyl-L-alanine → ADP + H+ + Phosphate + UDP-N-acetylmuramoyl-L-alanyl-D-glutamate in the cytosol. UDP-N-acetylmuramoyl-L-alanyl-D-glutamate synthetase (EC 6.3.2.9), encoded by murD. Rhea 16430, 16429; KEGG R02783; MetaNetX MNXR105038.
- Meso-2,6-Diaminoheptanedioate + ATP + UDP-N-acetylmuramoyl-L-alanyl-D-glutamate → ADP + H+ + Phosphate + UDP-N-acetylmuramoyl-L-alanyl-D-gamma-glutamyl-meso-2,6-diaminopimelate in the cytosol. UDP-N-acetylmuramoyl-L-alanyl-D-glutamyl-meso-2,6-diaminopimelate synthetase (EC 6.3.2.13), encoded by murE. MetaNetX MNXR105013.
- D-Alanyl-D-alanine + ATP + UDP-N-acetylmuramoyl-L-alanyl-D-gamma-glutamyl-meso-2,6-diaminopimelate → ADP + H+ + Phosphate + UDP-N-acetylmuramoyl-L-alanyl-D-glutamyl-meso-2,6-diaminopimeloyl-D-alanyl-D-alanine in the cytosol. UDP-N-acetylmuramoyl-L-alanyl-D-glutamyl-meso-2,6-diaminopimeloyl-D-alanyl-D-alanine synthetase (EC 6.3.2.10), encoded by murF. MetaNetX MNXR105094.
- Undecaprenyl phosphate + UDP-N-acetylmuramoyl-L-alanyl-D-glutamyl-meso-2,6-diaminopimeloyl-D-alanyl-D-alanine → Undecaprenyl-diphospho-N-acetylmuramoyl-L-alanyl-D-glutamyl-meso-2,6-diaminopimeloyl-D-alanyl-D-alanine + UMP in the cytosol. Phospho-N-acetylmuramoyl-pentapeptide-transferase (meso-2,6-diaminopimelate) (EC 2.7.8.13), encoded by mraY. MetaNetX MNXR102373.
- UDP-N-acetyl-D-glucosamine + Undecaprenyl-diphospho-N-acetylmuramoyl-L-alanyl-D-glutamyl-meso-2,6-diaminopimeloyl-D-alanyl-D-alanine → H+ + Undecaprenyl-diphospho-N-acetylmuramoyl-(N-acetylglucosamine)-L-ala-D-glu-meso-2,6-diaminopimeloyl-D-ala-D-ala + UDP in the cytosol. UDP-N-acetylglucosamine-N-acetylmuramyl-(pentapeptide)pyrophosphoryl-undecaprenol N-acetylglucosamine transferase (EC 2.4.1.227), encoded by murG. Rhea 31228, 31227; KEGG R05032, R06174; MetaNetX MNXR139325.
- Undecaprenyl-diphospho-N-acetylmuramoyl-(N-acetylglucosamine)-L-ala-D-glu-meso-2,6-diaminopimeloyl-D-ala-D-ala → H+ + Peptidoglycan subunit of Synechocystis sp. PCC8603 + Undecaprenyl diphosphate in the cytosol. Peptidoglycan subunit synthesis Synechocystis sp. PCC6803, encoded by ftsI. MetaNetX MNXR143309.
- Peptidoglycan subunit of Synechocystis sp. PCC8603 [cytosol] → Peptidoglycan subunit of Synechocystis sp. PCC8603 [periplasm]. Flypase, encoded by slr0488. MetaNetX MNXR103141.
- H2O + Undecaprenyl diphosphate → H+ + Phosphate + Undecaprenyl phosphate in the cytosol. Undecaprenyl-diphosphatase, encoded by sll0210. Rhea 17069, 17070; MetaNetX MNXR105042.
- D-Alanyl-D-alanine + ATP + Reduced ferredoxin + UDP-N-acetylmuramoyl-L-alanyl-gamma-D-glutamyl-L-lysine → ADP + Oxidized ferredoxin + Phosphate + UDP-N-acetylmuramoyl-L-alanyl-gamma-D-glutamyl-L-lysyl-D-alanyl-D-alanine in the cytosol. UDP-N-acetylmuramoyl-L-alanyl-D-glutamyl-L-lysyl-D-alanyl-D-alanine synthetase (gamma-glutamate), encoded by murF. MetaNetX MNXR105089.

Subsystem: Peptidoglycan biosynthesis